Vax2 (MGI:MGI:1346018)
Organism: Mus musculus
Type: Gene Ontology causal activity model

Annotated activities:
- Vax2 has chromatin DNA binding; input Pax6 [direct assay: PMID 15905411]
- Vax2 acts causally upstream of or within retina development in camera-type eye [direct assay: PMID 10595508]
- Vax2 acts causally upstream of or within camera-type eye development (results in development of eye) [genetic interaction: PMID 15905411]
- Vax2 acts causally upstream of or within dorsal/ventral axis specification [mutant phenotype: PMID 11830579]
- Vax2 acts causally upstream of or within axonogenesis (occurs in eye) [mutant phenotype: PMID 11830579]
- Vax2 acts causally upstream of or within embryonic eye morphogenesis [direct assay: PMID 10595508]
- Vax2 acts causally upstream of or within negative regulation of transcription by RNA polymerase II (input Pax6) [genetic interaction: PMID 15905411]
Other statements:
- Vax2 (located in cytoplasm (part of neural retinal epithelium; part of retinal ganglion cell)) [direct assay: PMID 17043310]
- Vax2 (located in nucleus (part of optic cup)) [direct assay: PMID 17043310]